Text mining of the figure suggests these Homo sapiens genes: CD34, LGR5, GLI1

Caption: GLI1-expressing hair follicle stem cells and their roles. The expression of GLI1 and other markers define molecularly distinct zones in the telogen hair follicle, including regionalization of the bulge into the upper, middle, and lower bulge. GLI1-expressing cells in the upper bulge receive a HH signal from hair follicle-associated nerve cells, and are functionally distinct from cells in the middle bulge, lower bulge, and matrix in their ability to become epidermal stem cells during wound repair. The roles of each GLI1+ bulge stem cell population are described in orange text on the right.
Paper: Roles of the Hedgehog Signaling Pathway in Epidermal and Hair Follicle Development, Homeostasis, and Cancer. Yoshinori Abe, et al. J Dev Biol. 2017 Dec;5(4):12. PMC5831796, F4
Pathway figure: GLI1-expressing hair follicle stem cells and their roles
